Ceftezole
KEGG drug group DG00556

Class:
- Antibacterial
- DG01710  beta-Lactam antibiotic
- DG01714  Cephalosporin skeleton group
- DG01488  Cephem
- DG01774  First-generation cephalosporin

Members:
- D07656  Ceftezole (INN)
- D01517  Ceftezole sodium (JAN)

Comment:
- ATC code: J01DB12
